6,8-dihydroxypurine (cpd25529) in ModelSEED biochemistry

formula C5H3N4O2, charge -1, mass 154.0; SMILES O=c1[n-]c2c(=O)nc[nH]c2[nH]1; InChIKey BYUOBSUZYQAFJM-UHFFFAOYSA-M

Synonyms: 7,9-dihydro-1H-purine-6,8-dione

MetaCyc CPD-9016; ChEBI 165832

Consumed in:
- 3 H+ + 6,8-dihydroxypurine => H2O + HYXN (rxn25124)
- H2O + 6,8-dihydroxypurine => H+ + Urate (rxn25125)
- 2 H+ + 6,8-dihydroxypurine => H2O + 8-hydroxypurine (rxn25127)
- 6,8-dihydroxypurine => Urate (rxn30969)
- H2O + 2 NAD + H+ + 6,8-dihydroxypurine => 2 NADH + Urate (rxn45959)
- H2O + O2 + H+ + 6,8-dihydroxypurine => H2O2 + Urate (rxn56446)
- NADH + H+ + 6,8-dihydroxypurine => H2O + NAD + 8-hydroxypurine (rxn57879)
- NADH + 2 H+ + 6,8-dihydroxypurine => H2O + NAD + HYXN (rxn58390)
- H2O + NAD + 6,8-dihydroxypurine => NADH + Urate (rxn59688)